MNXR146626: U23GAAT_HP

Reaction: UDP-2(3-hydroxyoctadecanoyl)-3(3-hydroxypalmetoyl)glucosamine (MNXM13209) + ACP (MNXM740696) = UDP-3-O-3-hydroxypalmetoyl-D-glucosamine (MNXM728055) + R-3-Hydroxyoctadecanoyl-acyl-carrierprotein- (MNXM735183)
Not balanced or not checked.

The same reaction in each source database:
- ModelSEED rxn11012 (U23GAAT_HP; UDP-3-O--3-hydroxypalmetoylglycosamineacyltransferase): R-3-Hydroxyoctadecanoyl-acyl-carrierprotein- + UDP-3-O-3-hydroxypalmetoyl-D-glucosamine = H+ + ACP + UDP-2-3-hydroxyoctadecanoyl-3(3-hydroxypalmetoyl)glucosamine
